# YEATS domain-containing protein 4
KEGG ortholog K11341
Symbol: YEATS4, GAS41, YAF9

Pathways
ATP-dependent chromatin remodeling (map03082)

Functional classification
KEGG Orthology (KO) > Brite Hierarchies > Protein families: genetic information processing > Chromosome and associated proteins
Chromosome and associated proteins > Eukaryotic type > Histone modification proteins > HAT complexes > TIP60 complex
Chromosome and associated proteins > Eukaryotic type > Histone modification proteins > HAT complexes > NuA4 complex
Chromosome and associated proteins > Eukaryotic type > Chromatin remodeling factors > SRCAP complex
Chromosome and associated proteins > Eukaryotic type > Chromatin remodeling factors > SWR1 complex

Genes in model organisms
Homo sapiens (human): YEATS4
Mus musculus (house mouse): Yeats4
Drosophila melanogaster (fruit fly): CG2652, Gas41
Caenorhabditis elegans (nematode): gfl-1
Saccharomyces cerevisiae (budding yeast): YAF9
Arabidopsis thaliana (thale cress): TAF14, GAS41
Rattus norvegicus (rat): Yeats4
Danio rerio (zebrafish): yeats4
Schizosaccharomyces pombe (fission yeast): yaf9
Oryza sativa japonica (Japanese rice): 4340047

References
Doyon Y et al. Structural and functional conservation of the NuA4 histone acetyltransferase complex from yeast to humans. Mol Cell Biol 24:1884-96 (2004) doi:10.1128/MCB.24.5.1884-1896.2004
